Text mining of the figure suggests these Homo sapiens genes: SMO, SUFU, ENPP1, TRPM7

Caption: A simplified display of the canonical Hedgehog signaling pathway and treatment of rheumatic diseases by targeting the pathway. Left panel: In the absence of Hh ligands, Ptch suppresses any inactive Smo, leaving Sufu free to bind to Gli activator (Glia), thus repressing it and keeps Hh target genes switch off. Right panel: Binding of Hh ligands to Ptch leading to the dis-inhibition of Smo, which then inhibits Sufu, thereby releasing the nuclear translocation of Glia proteins. Activated Glia in the cytoplasm then translocate into the nucleus and promote transcription of Hh target genes. And there are inhibitors of different genes to suppress the activation of this pathway. Hh-Hedgehog; Ptch-Patched; Smo-Smoothened; Gli-glioma-associated oncogene; Glia-Gli activator; Glir-Gli repressor; Sufu-Suppressed fusion protein; HDND-XI-5-(4-Chlorophenethyl) imino-7-O-acetyl-4-chlorophenethylamine hesperetin; PUE-Phlomis umbrosa extract; Enpp1-Ectonucleotide pyrophosphatase/phosphodiesterase 1.
Paper: Role of the hedgehog signaling pathway in rheumatic diseases: An overview. Yazhen Su, et al. Front Immunol. 2022;13:940455. PMC9466598, F1
Pathway figure: The hedgehog signaling pathway in rheumatic diseases: An overview
